One lipid class (a kind of Ganglioside GD1a), from SwissLipids.
SMILES: [C@@]1(O[C@H]2[C@H]([C@H](O[C@H]([C@@H]2O)O[C@@H]3[C@H](O[C@@H](OC[C@@H]([C@@H](CCCCCCCCCCCCCCC)O)NC(=O)*)[C@@H]([C@H]3O)O)CO)CO)O[C@H]4[C@@H]([C@H]([C@@H](O)[C@H](O4)CO)O[C@@H]5O[C@@H]([C@@H]([C@@H]([C@H]5O)O[C@]6(O[C@]([C@@H]([C@H](C6)O)NC(C)=O)([C@@H]([C@@H](CO)O)O)[H])C([O-])=O)O)CO)NC(C)=O)(O[C@]([C@H](NC(=O)C)[C@H](C1)O)([C@@H]([C@H](O)CO)O)[H])C([O-])=O

Together, these records describe Ganglioside GD1a(d18:0).